MNXR151099: Xaa-Trp aminopeptidase

Reaction: a proteinogenic amino acid (MNXM1075) + a peptide with an N-terminal L-tryptophan (MNXM21347) = a peptide with an N-terminal Xaa-Trp dipeptide (MNXM744015) + H2O (WATER)
Not balanced or not checked.
EC numbers: 3.4.11.16 (Xaa-Trp aminopeptidase)

The same reaction in each source database:
- MetaCyc 3.4.11.16-RXN: a peptide with an N-terminal Xaa-Trp dipeptide + H2O => a proteinogenic amino acid + a peptide with an N-terminal L-tryptophan + H+
